Curated chemical-gene interactions, Comparative Toxicogenomics Database (part 3 of 8)
Organism: Rattus norvegicus

- [bisphenol A co-treated with the compound co-treated with bisphenol S] results in increased expression of EFCAB14 mRNA (PMID 36041667)
- [bisphenol A co-treated with the compound co-treated with bisphenol S] results in decreased expression of EFNB1 mRNA (PMID 36041667)
- [bisphenol A co-treated with the compound co-treated with bisphenol S] results in decreased expression of EFS mRNA (PMID 36041667)
- [bisphenol A co-treated with the compound co-treated with bisphenol S] results in increased expression of EGLN2 mRNA (PMID 36041667)
- [bisphenol A co-treated with the compound co-treated with bisphenol S] results in increased expression of EHBP1L1 mRNA (PMID 36041667)
- [bisphenol A co-treated with the compound co-treated with bisphenol S] results in increased expression of EHD3 mRNA (PMID 36041667)
- [bisphenol A co-treated with the compound co-treated with bisphenol S] results in decreased expression of EHHADH mRNA (PMID 36041667)
- [bisphenol A co-treated with the compound co-treated with bisphenol S] results in decreased expression of EHMT2 mRNA (PMID 36041667)
- [bisphenol A co-treated with the compound co-treated with bisphenol S] results in decreased expression of EIF2B2 mRNA (PMID 36041667)
- [bisphenol A co-treated with the compound co-treated with bisphenol S] results in decreased expression of EIF2S1 mRNA (PMID 36041667)
- [bisphenol A co-treated with the compound co-treated with bisphenol S] results in decreased expression of EIF2S2 mRNA (PMID 36041667)
- [bisphenol A co-treated with the compound co-treated with bisphenol S] results in increased expression of EIF3E mRNA (PMID 36041667)
- [bisphenol A co-treated with the compound co-treated with bisphenol S] results in decreased expression of EIF3H mRNA (PMID 36041667)
- [bisphenol A co-treated with the compound co-treated with bisphenol S] results in decreased expression of EIF3J mRNA (PMID 36041667)
- [bisphenol A co-treated with the compound co-treated with bisphenol S] results in decreased expression of EIF4A1 mRNA (PMID 36041667)
- [bisphenol A co-treated with the compound co-treated with bisphenol S] results in decreased expression of EIF4A2 mRNA (PMID 36041667)
- [bisphenol A co-treated with the compound co-treated with bisphenol S] results in increased expression of EIF4A3 mRNA (PMID 36041667)
- [bisphenol A co-treated with the compound co-treated with bisphenol S] results in increased expression of EIF4ENIF1 mRNA (PMID 36041667)
- [bisphenol A co-treated with the compound co-treated with bisphenol S] results in increased expression of ELAVL1 mRNA (PMID 36041667)
- [bisphenol A co-treated with the compound co-treated with bisphenol S] results in decreased expression of ELK4 mRNA (PMID 36041667)
- [bisphenol A co-treated with the compound co-treated with bisphenol S] results in decreased expression of ELMOD2 mRNA (PMID 36041667)
- [bisphenol A co-treated with the compound co-treated with bisphenol S] results in increased expression of ELOB mRNA (PMID 36041667)
- [bisphenol A co-treated with the compound co-treated with bisphenol S] results in increased expression of ELP2 mRNA (PMID 36041667)
- [bisphenol A co-treated with the compound co-treated with bisphenol S] results in decreased expression of EMG1 mRNA (PMID 36041667)
- [bisphenol A co-treated with the compound co-treated with bisphenol S] results in decreased expression of EML2 mRNA (PMID 36041667)
- [bisphenol A co-treated with the compound co-treated with bisphenol S] results in increased expression of EMSY mRNA (PMID 36041667)
- [bisphenol A co-treated with the compound co-treated with bisphenol S] results in increased expression of ENC1 mRNA (PMID 36041667)
- [bisphenol A co-treated with the compound co-treated with bisphenol S] results in increased expression of ENO1 mRNA (PMID 36041667)
- [bisphenol A co-treated with the compound co-treated with bisphenol S] results in increased expression of ENPP1 mRNA (PMID 36041667)
- [bisphenol A co-treated with the compound co-treated with bisphenol S] results in decreased expression of EPB42 mRNA (PMID 36041667)
- [bisphenol A co-treated with the compound co-treated with bisphenol S] results in increased expression of EPHX1 mRNA (PMID 36041667)
- [bisphenol A co-treated with the compound co-treated with bisphenol S] results in decreased expression of EPN2 mRNA (PMID 36041667)
- [bisphenol A co-treated with the compound co-treated with bisphenol S] results in increased expression of ERBIN mRNA (PMID 36041667)
- [bisphenol A co-treated with the compound co-treated with bisphenol S] results in decreased expression of ERCC2 mRNA (PMID 36041667)
- [bisphenol A co-treated with the compound co-treated with bisphenol S] results in decreased expression of ERF mRNA (PMID 36041667)
- [bisphenol A co-treated with the compound co-treated with bisphenol S] results in increased expression of ERGIC1 mRNA (PMID 36041667)
- [bisphenol A co-treated with the compound co-treated with bisphenol S] results in decreased expression of ERO1A mRNA (PMID 36041667)
- [bisphenol A co-treated with the compound co-treated with bisphenol S] results in decreased expression of ERP29 mRNA (PMID 36041667)
- [bisphenol A co-treated with the compound co-treated with bisphenol S] results in decreased expression of ESRRA mRNA (PMID 36041667)
- [bisphenol A co-treated with the compound co-treated with bisphenol S] results in increased expression of EVL mRNA (PMID 36041667)
- [bisphenol A co-treated with the compound co-treated with bisphenol S] results in decreased expression of EXOG mRNA (PMID 36041667)
- [bisphenol A co-treated with the compound co-treated with bisphenol S] results in decreased expression of EXOSC5 mRNA (PMID 36041667)
- [bisphenol A co-treated with the compound co-treated with bisphenol S] results in decreased expression of EXOSC8 mRNA (PMID 36041667)
- [bisphenol A co-treated with the compound co-treated with bisphenol S] results in increased expression of FABP3 mRNA (PMID 36041667)
- [bisphenol A co-treated with the compound co-treated with bisphenol S] results in increased expression of FABP7 mRNA (PMID 36041667)
- [bisphenol A co-treated with the compound co-treated with bisphenol S] results in decreased expression of FADD mRNA (PMID 36041667)
- [bisphenol A co-treated with the compound co-treated with bisphenol S] results in increased expression of FADS1 mRNA (PMID 36041667)
- [bisphenol A co-treated with the compound co-treated with bisphenol S] results in increased expression of FAF1 mRNA (PMID 36041667)
- [bisphenol A co-treated with the compound co-treated with bisphenol S] results in increased expression of FAM120A mRNA (PMID 36041667)
- [bisphenol A co-treated with the compound co-treated with bisphenol S] results in increased expression of FAM162A mRNA (PMID 36041667)
- [bisphenol A co-treated with the compound co-treated with bisphenol S] results in decreased expression of FAM174A mRNA (PMID 36041667)
- [bisphenol A co-treated with the compound co-treated with bisphenol S] results in decreased expression of FAM193B mRNA (PMID 36041667)
- [bisphenol A co-treated with the compound co-treated with bisphenol S] results in decreased expression of FAM20B mRNA (PMID 36041667)
- [bisphenol A co-treated with the compound co-treated with bisphenol S] results in decreased expression of FAM83F mRNA (PMID 36041667)
- [bisphenol A co-treated with the compound co-treated with bisphenol S] results in decreased expression of FASTK mRNA (PMID 36041667)
- [bisphenol A co-treated with the compound co-treated with bisphenol S] results in decreased expression of FAXC mRNA (PMID 36041667)
- [bisphenol A co-treated with the compound co-treated with bisphenol S] results in increased expression of FBL mRNA (PMID 36041667)
- [bisphenol A co-treated with the compound co-treated with bisphenol S] results in decreased expression of FBLIM1 mRNA (PMID 36041667)
- [bisphenol A co-treated with the compound co-treated with bisphenol S] results in increased expression of FBLN1 mRNA (PMID 36041667)
- [bisphenol A co-treated with the compound co-treated with bisphenol S] results in increased expression of FBRSL1 mRNA (PMID 36041667)
- [bisphenol A co-treated with the compound co-treated with bisphenol S] results in decreased expression of FBXL22 mRNA (PMID 36041667)
- [bisphenol A co-treated with the compound co-treated with bisphenol S] results in increased expression of FBXL3 mRNA (PMID 36041667)
- [bisphenol A co-treated with the compound co-treated with bisphenol S] results in increased expression of FBXO10 mRNA (PMID 36041667)
- [bisphenol A co-treated with the compound co-treated with bisphenol S] results in decreased expression of FBXO31 mRNA (PMID 36041667)
- [bisphenol A co-treated with the compound co-treated with bisphenol S] results in decreased expression of FBXO7 mRNA (PMID 36041667)
- [bisphenol A co-treated with the compound co-treated with bisphenol S] results in decreased expression of FBXW2 mRNA (PMID 36041667)
- [bisphenol A co-treated with the compound co-treated with bisphenol S] results in increased expression of FBXW5 mRNA (PMID 36041667)
- [bisphenol A co-treated with the compound co-treated with bisphenol S] results in decreased expression of FBXW7 mRNA (PMID 36041667)
- [bisphenol A co-treated with the compound co-treated with bisphenol S] results in increased expression of FCER1G mRNA (PMID 36041667)
- [bisphenol A co-treated with the compound co-treated with bisphenol S] results in decreased expression of FCHO1 mRNA (PMID 36041667)
- [bisphenol A co-treated with the compound co-treated with bisphenol S] results in decreased expression of FERMT2 mRNA (PMID 36041667)
- [bisphenol A co-treated with the compound co-treated with bisphenol S] results in decreased expression of FH mRNA (PMID 36041667)
- [bisphenol A co-treated with the compound co-treated with bisphenol S] results in increased expression of FHIP2A mRNA (PMID 36041667)
- [bisphenol A co-treated with the compound co-treated with bisphenol S] results in increased expression of FIG4 mRNA (PMID 36041667)
- [bisphenol A co-treated with the compound co-treated with bisphenol S] results in decreased expression of FIS1 mRNA (PMID 36041667)
- [bisphenol A co-treated with the compound co-treated with bisphenol S] results in increased expression of FKBP1A mRNA (PMID 36041667)
- [bisphenol A co-treated with the compound co-treated with bisphenol S] results in decreased expression of FKBP2 mRNA (PMID 36041667)
- [bisphenol A co-treated with the compound co-treated with bisphenol S] results in decreased expression of FKBPL mRNA (PMID 36041667)
- [bisphenol A co-treated with the compound co-treated with bisphenol S] results in increased expression of FLOT1 mRNA (PMID 36041667)
- [bisphenol A co-treated with the compound co-treated with bisphenol S] results in decreased expression of FMC1 mRNA (PMID 36041667)
- [bisphenol A co-treated with the compound co-treated with bisphenol S] results in increased expression of FMNL1 mRNA (PMID 36041667)
- [bisphenol A co-treated with the compound co-treated with bisphenol S] results in decreased expression of FOXRED2 mRNA (PMID 36041667)
- [bisphenol A co-treated with the compound co-treated with bisphenol S] results in decreased expression of FRG1 mRNA (PMID 36041667)
- [bisphenol A co-treated with the compound co-treated with bisphenol S] results in increased expression of FRRS1L mRNA (PMID 36041667)
- [bisphenol A co-treated with the compound co-treated with bisphenol S] results in increased expression of FTH1 mRNA (PMID 36041667)
- [bisphenol A co-treated with the compound co-treated with bisphenol S] results in decreased expression of FUS mRNA (PMID 36041667)
- [bisphenol A co-treated with the compound co-treated with bisphenol S] results in decreased expression of FUZ mRNA (PMID 36041667)
- [bisphenol A co-treated with the compound co-treated with bisphenol S] results in decreased expression of FXR2 mRNA (PMID 36041667)
- [bisphenol A co-treated with the compound co-treated with bisphenol S] results in decreased expression of FXYD6 mRNA (PMID 36041667)
- [bisphenol A co-treated with the compound co-treated with bisphenol S] results in decreased expression of FXYD7 mRNA (PMID 36041667)
- [bisphenol A co-treated with the compound co-treated with bisphenol S] results in increased expression of FYN mRNA (PMID 36041667)
- [bisphenol A co-treated with the compound co-treated with bisphenol S] results in increased expression of G3BP1 mRNA (PMID 36041667)
- [bisphenol A co-treated with the compound co-treated with bisphenol S] results in decreased expression of GABARAPL1 mRNA (PMID 36041667)
- [bisphenol A co-treated with the compound co-treated with bisphenol S] results in increased expression of GABRB3 mRNA (PMID 36041667)
- [bisphenol A co-treated with the compound co-treated with bisphenol S] results in decreased expression of GADD45B mRNA (PMID 36041667)
- [bisphenol A co-treated with the compound co-treated with bisphenol S] results in increased expression of GADD45GIP1 mRNA (PMID 36041667)
- [bisphenol A co-treated with the compound co-treated with bisphenol S] results in decreased expression of GALM mRNA (PMID 36041667)
- [bisphenol A co-treated with the compound co-treated with bisphenol S] results in decreased expression of GALNS mRNA (PMID 36041667)
- [bisphenol A co-treated with the compound co-treated with bisphenol S] results in decreased expression of GALNT16 mRNA (PMID 36041667)
- [bisphenol A co-treated with the compound co-treated with bisphenol S] results in increased expression of GAMT mRNA (PMID 36041667)
- [bisphenol A co-treated with the compound co-treated with bisphenol S] results in decreased expression of GANAB mRNA (PMID 36041667)
- [bisphenol A co-treated with the compound co-treated with bisphenol S] results in increased expression of GAPDH mRNA (PMID 36041667)
- [bisphenol A co-treated with the compound co-treated with bisphenol S] results in increased expression of GARNL3 mRNA (PMID 36041667)
- [bisphenol A co-treated with the compound co-treated with bisphenol S] results in decreased expression of GAS6 mRNA (PMID 36041667)
- [bisphenol A co-treated with the compound co-treated with bisphenol S] results in increased expression of GBA2 mRNA (PMID 36041667)
- [bisphenol A co-treated with the compound co-treated with bisphenol S] results in decreased expression of GCDH mRNA (PMID 36041667)
- [bisphenol A co-treated with the compound co-treated with bisphenol S] results in decreased expression of GEMIN6 mRNA (PMID 36041667)
- [bisphenol A co-treated with the compound co-treated with bisphenol S] results in decreased expression of GET3 mRNA (PMID 36041667)
- [bisphenol A co-treated with the compound co-treated with bisphenol S] results in increased expression of GFAP mRNA (PMID 36041667)
- [bisphenol A co-treated with the compound co-treated with bisphenol S] results in decreased expression of GFM2 mRNA (PMID 36041667)
- [bisphenol A co-treated with the compound co-treated with bisphenol S] results in decreased expression of GGACT mRNA (PMID 36041667)
- [bisphenol A co-treated with the compound co-treated with bisphenol S] results in decreased expression of GGPS1 mRNA (PMID 36041667)
- [bisphenol A co-treated with the compound co-treated with bisphenol S] results in decreased expression of GHDC mRNA (PMID 36041667)
- [bisphenol A co-treated with the compound co-treated with bisphenol S] results in decreased expression of GIGYF1 mRNA (PMID 36041667)
- [bisphenol A co-treated with the compound co-treated with bisphenol S] results in decreased expression of GINS2 mRNA (PMID 36041667)
- [bisphenol A co-treated with the compound co-treated with bisphenol S] results in increased expression of GLIS2 mRNA (PMID 36041667)
- [bisphenol A co-treated with the compound co-treated with bisphenol S] results in increased expression of GLO1 mRNA (PMID 36041667)
- [bisphenol A co-treated with the compound co-treated with bisphenol S] results in increased expression of GLRX2 mRNA (PMID 36041667)
- [bisphenol A co-treated with the compound co-treated with bisphenol S] results in increased expression of GLT8D2 mRNA (PMID 36041667)
- [bisphenol A co-treated with the compound co-treated with bisphenol S] results in increased expression of GLUL mRNA (PMID 36041667)
- [bisphenol A co-treated with the compound co-treated with bisphenol S] results in decreased expression of GNA15 mRNA (PMID 36041667)
- [bisphenol A co-treated with the compound co-treated with bisphenol S] results in decreased expression of GNAI2 mRNA (PMID 36041667)
- [bisphenol A co-treated with the compound co-treated with bisphenol S] results in increased expression of GNAS mRNA (PMID 36041667)
- [bisphenol A co-treated with the compound co-treated with bisphenol S] results in decreased expression of GNB2 mRNA (PMID 36041667)
- [bisphenol A co-treated with the compound co-treated with bisphenol S] results in decreased expression of GNL3L mRNA (PMID 36041667)
- [bisphenol A co-treated with the compound co-treated with bisphenol S] results in increased expression of GNS mRNA (PMID 36041667)
- [bisphenol A co-treated with the compound co-treated with bisphenol S] results in decreased expression of GON7 mRNA (PMID 36041667)
- [bisphenol A co-treated with the compound co-treated with bisphenol S] results in decreased expression of GORASP1 mRNA (PMID 36041667)
- [bisphenol A co-treated with the compound co-treated with bisphenol S] results in decreased expression of GPATCH2L mRNA (PMID 36041667)
- [bisphenol A co-treated with the compound co-treated with bisphenol S] results in decreased expression of GPC4 mRNA (PMID 36041667)
- [bisphenol A co-treated with the compound co-treated with bisphenol S] results in decreased expression of GPN1 mRNA (PMID 36041667)
- [bisphenol A co-treated with the compound co-treated with bisphenol S] results in increased expression of GPN3 mRNA (PMID 36041667)
- [bisphenol A co-treated with the compound co-treated with bisphenol S] results in decreased expression of GPR157 mRNA (PMID 36041667)
- [bisphenol A co-treated with the compound co-treated with bisphenol S] results in increased expression of GPR176 mRNA (PMID 36041667)
- [bisphenol A co-treated with the compound co-treated with bisphenol S] results in decreased expression of GPSM1 mRNA (PMID 36041667)
- [bisphenol A co-treated with the compound co-treated with bisphenol S] results in decreased expression of GPX4 mRNA (PMID 36041667)
- [bisphenol A co-treated with the compound co-treated with bisphenol S] results in decreased expression of GPX5 mRNA (PMID 36041667)
- [bisphenol A co-treated with the compound co-treated with bisphenol S] results in decreased expression of GRIA1 mRNA (PMID 36041667)
- [bisphenol A co-treated with the compound co-treated with bisphenol S] results in decreased expression of GRM2 mRNA (PMID 36041667)
- [bisphenol A co-treated with the compound co-treated with bisphenol S] results in decreased expression of GSDMA mRNA (PMID 36041667)
- [bisphenol A co-treated with the compound co-treated with bisphenol S] results in increased expression of GSK3A mRNA (PMID 36041667)
- [bisphenol A co-treated with the compound co-treated with bisphenol S] results in decreased expression of GSK3B mRNA (PMID 36041667)
- [bisphenol A co-treated with the compound co-treated with bisphenol S] results in increased expression of GSR mRNA (PMID 36041667)
- [bisphenol A co-treated with the compound co-treated with bisphenol S] results in increased expression of GSTCD mRNA (PMID 36041667)
- [bisphenol A co-treated with the compound co-treated with bisphenol S] results in increased expression of GSTM1 mRNA (PMID 36041667)
- [bisphenol A co-treated with the compound co-treated with bisphenol S] results in increased expression of GSTT3 mRNA (PMID 36041667)
- [bisphenol A co-treated with the compound co-treated with bisphenol S] results in decreased expression of GTF2F1 mRNA (PMID 36041667)
- [bisphenol A co-treated with the compound co-treated with bisphenol S] results in decreased expression of GTF2IRD1 mRNA (PMID 36041667)
- [bisphenol A co-treated with the compound co-treated with bisphenol S] results in increased expression of GUK1 mRNA (PMID 36041667)
- [bisphenol A co-treated with the compound co-treated with bisphenol S] results in decreased expression of H1F4 mRNA (PMID 36041667)
- [bisphenol A co-treated with the compound co-treated with bisphenol S] results in decreased expression of H2AX mRNA (PMID 36041667)
- [bisphenol A co-treated with the compound co-treated with bisphenol S] results in decreased expression of H2AZ2 mRNA (PMID 36041667)
- [bisphenol A co-treated with the compound co-treated with bisphenol S] results in increased expression of HACD3 mRNA (PMID 36041667)
- [bisphenol A co-treated with the compound co-treated with bisphenol S] results in decreased expression of HARS2 mRNA (PMID 36041667)
- [bisphenol A co-treated with the compound co-treated with bisphenol S] results in decreased expression of HAVCR1 mRNA (PMID 36041667)
- [bisphenol A co-treated with the compound co-treated with bisphenol S] results in increased expression of HCFC1R1 mRNA (PMID 36041667)
- [bisphenol A co-treated with the compound co-treated with bisphenol S] results in increased expression of HCK mRNA (PMID 36041667)
- [bisphenol A co-treated with the compound co-treated with bisphenol S] results in decreased expression of HCN3 mRNA (PMID 36041667)
- [bisphenol A co-treated with the compound co-treated with bisphenol S] results in increased expression of HDAC2 mRNA (PMID 36041667)
- [bisphenol A co-treated with the compound co-treated with bisphenol S] results in decreased expression of HDAC5 mRNA (PMID 36041667)
- [bisphenol A co-treated with the compound co-treated with bisphenol S] results in increased expression of HDGF mRNA (PMID 36041667)
- [bisphenol A co-treated with the compound co-treated with bisphenol S] results in increased expression of HDHD2 mRNA (PMID 36041667)
- [bisphenol A co-treated with the compound co-treated with bisphenol S] results in decreased expression of HEATR3 mRNA (PMID 36041667)
- [bisphenol A co-treated with the compound co-treated with bisphenol S] results in increased expression of HERPUD1 mRNA (PMID 36041667)
- [bisphenol A co-treated with the compound co-treated with bisphenol S] results in increased expression of HERPUD2 mRNA (PMID 36041667)
- [bisphenol A co-treated with the compound co-treated with bisphenol S] results in increased expression of HEXB mRNA (PMID 36041667)
- [bisphenol A co-treated with the compound co-treated with bisphenol S] results in decreased expression of HEXIM2 mRNA (PMID 36041667)
- [bisphenol A co-treated with the compound co-treated with bisphenol S] results in increased expression of HEYL mRNA (PMID 36041667)
- [bisphenol A co-treated with the compound co-treated with bisphenol S] results in increased expression of HIBADH mRNA (PMID 36041667)
- [bisphenol A co-treated with the compound co-treated with bisphenol S] results in increased expression of HINT3 mRNA (PMID 36041667)
- [bisphenol A co-treated with the compound co-treated with bisphenol S] results in increased expression of HIP1 mRNA (PMID 36041667)
- [bisphenol A co-treated with the compound co-treated with bisphenol S] results in decreased expression of HIP1R mRNA (PMID 36041667)
- [bisphenol A co-treated with the compound co-treated with bisphenol S] results in decreased expression of HIPK2 mRNA (PMID 36041667)
- [bisphenol A co-treated with the compound co-treated with bisphenol S] results in decreased expression of HIRA mRNA (PMID 36041667)
- [bisphenol A co-treated with the compound co-treated with bisphenol S] results in decreased expression of HIST3H2BA mRNA (PMID 36041667)
- [bisphenol A co-treated with the compound co-treated with bisphenol S] results in decreased expression of HIVEP2 mRNA (PMID 36041667)
- [bisphenol A co-treated with the compound co-treated with bisphenol S] results in decreased expression of HJV mRNA (PMID 36041667)
- [bisphenol A co-treated with the compound co-treated with bisphenol S] results in decreased expression of HNRNPA2B1 mRNA (PMID 36041667)
- [bisphenol A co-treated with the compound co-treated with bisphenol S] results in increased expression of HNRNPF mRNA (PMID 36041667)
- [bisphenol A co-treated with the compound co-treated with bisphenol S] results in increased expression of HNRNPH1 mRNA (PMID 36041667)
- [bisphenol A co-treated with the compound co-treated with bisphenol S] results in decreased expression of HNRNPH2 mRNA (PMID 36041667)
- [bisphenol A co-treated with the compound co-treated with bisphenol S] results in decreased expression of HNRNPL mRNA (PMID 36041667)
- [bisphenol A co-treated with the compound co-treated with bisphenol S] results in increased expression of HNRNPLL mRNA (PMID 36041667)
- [bisphenol A co-treated with the compound co-treated with bisphenol S] results in increased expression of HNRNPM mRNA (PMID 36041667)
- [bisphenol A co-treated with the compound co-treated with bisphenol S] results in increased expression of HNRNPR mRNA (PMID 36041667)
- [bisphenol A co-treated with the compound co-treated with bisphenol S] results in decreased expression of HNRNPUL2 mRNA (PMID 36041667)
- [bisphenol A co-treated with the compound co-treated with bisphenol S] results in decreased expression of HOXB4 mRNA (PMID 36041667)
- [bisphenol A co-treated with the compound co-treated with bisphenol S] results in decreased expression of HP1BP3 mRNA (PMID 36041667)
- [bisphenol A co-treated with the compound co-treated with bisphenol S] results in increased expression of HPF1 mRNA (PMID 36041667)
- [bisphenol A co-treated with the compound co-treated with bisphenol S] results in decreased expression of HPRT1 mRNA (PMID 36041667)
- [bisphenol A co-treated with the compound co-treated with bisphenol S] results in decreased expression of HPS5 mRNA (PMID 36041667)
- [bisphenol A co-treated with the compound co-treated with bisphenol S] results in decreased expression of HRH3 mRNA (PMID 36041667)
- [bisphenol A co-treated with the compound co-treated with bisphenol S] results in decreased expression of HSD17B1 mRNA (PMID 36041667)
- [bisphenol A co-treated with the compound co-treated with bisphenol S] results in increased expression of HSD17B10 mRNA (PMID 36041667)
- [bisphenol A co-treated with the compound co-treated with bisphenol S] results in increased expression of HSD17B4 mRNA (PMID 36041667)
- [bisphenol A co-treated with the compound co-treated with bisphenol S] results in decreased expression of HSPA4 mRNA (PMID 36041667)
- [bisphenol A co-treated with the compound co-treated with bisphenol S] results in increased expression of HSPA9 mRNA (PMID 36041667)
- [bisphenol A co-treated with the compound co-treated with bisphenol S] results in decreased expression of HSPBAP1 mRNA (PMID 36041667)
- [bisphenol A co-treated with the compound co-treated with bisphenol S] results in increased expression of HSPE1 mRNA (PMID 36041667)
- [bisphenol A co-treated with the compound co-treated with bisphenol S] results in increased expression of HTR2A mRNA (PMID 36041667)
- [bisphenol A co-treated with the compound co-treated with bisphenol S] results in decreased expression of HTR2B mRNA (PMID 36041667)
- [bisphenol A co-treated with the compound co-treated with bisphenol S] results in decreased expression of HTR5B mRNA (PMID 36041667)
- [bisphenol A co-treated with the compound co-treated with bisphenol S] results in decreased expression of ICAM2 mRNA (PMID 36041667)
- [bisphenol A co-treated with the compound co-treated with bisphenol S] results in decreased expression of ICAM5 mRNA (PMID 36041667)
- [bisphenol A co-treated with the compound co-treated with bisphenol S] results in increased expression of ID3 mRNA (PMID 36041667)
- [bisphenol A co-treated with the compound co-treated with bisphenol S] results in decreased expression of ID4 mRNA (PMID 36041667)
- [bisphenol A co-treated with the compound co-treated with bisphenol S] results in decreased expression of IDNK mRNA (PMID 36041667)
- [bisphenol A co-treated with the compound co-treated with bisphenol S] results in decreased expression of IER5 mRNA (PMID 36041667)
- [bisphenol A co-treated with the compound co-treated with bisphenol S] results in increased expression of IFNAR2 mRNA (PMID 36041667)
- [bisphenol A co-treated with the compound co-treated with bisphenol S] results in decreased expression of IFT20 mRNA (PMID 36041667)
- [bisphenol A co-treated with the compound co-treated with bisphenol S] results in decreased expression of IFT56 mRNA (PMID 36041667)
- [bisphenol A co-treated with the compound co-treated with bisphenol S] results in increased expression of IGSF1 mRNA (PMID 36041667)
- [bisphenol A co-treated with the compound co-treated with bisphenol S] results in increased expression of IGSF11 mRNA (PMID 36041667)

Compound: bisphenol F (MeSH C000611646)
